# Insr (insulin receptor)

Organism: Rattus norvegicus
Source: PhosphoSitePlus kinase-substrate dataset
Notation: residue and position, then seven residues on each side, with modifiable residues in lower case

Substrates (7):
- Irs1 (insulin receptor substrate 1): Y895 EPKsPGEyVNIEFGS (in vivo and in vitro); Y460 GEEELSNyICMGGKG (in vivo and in vitro); Y608 NLHtDDGyMPMsPGV (in vivo and in vitro); Y1172 GLEKSLNyIDLDLVK (in vivo and in vitro); Y628 NRKGNGDyMPMsPKs (in vivo and in vitro); Y1222 ssEDLSTyASINFQK (in vivo and in vitro); Y987 VPNSRGDyMTMQIGC (in vivo and in vitro); Y939 EETGSEEyMNMDLGP (in vivo and in vitro)
- Ceacam1 (CEA cell adhesion molecule 1): Y488 NKVDDVSySVLNFNA (in vitro, human kinase)
- Calm3 (calmodulin 3): Y100 FDkDGNGyIsAAELR in EF-hand_7 (in vitro, human kinase); Y139 DGDGQVNyEEFVQMM in EF-hand_7 (in vitro, human kinase)
- Sh2b2 (SH2B adaptor protein 2): Y618 ARAVENQySFY____ (in vivo)
- Insr (insulin receptor): Y1186 FGMTRDIyEtDyyRK in PK_Tyr_Ser-Thr (in vitro); Y1362 TyDEHIPyTHMNGGK (in vitro); Y1190 RDIyEtDyyRKGGKG in PK_Tyr_Ser-Thr (in vitro); Y1191 DIyEtDyyRKGGKGL in PK_Tyr_Ser-Thr (in vitro); Y1356 SLsIKRTyDEHIPyT (in vitro)
- Anxa1 (annexin A1): Y21 IEkQEQEyVQAVKSY (in vitro)
- Cav2 (caveolin 2): Y27 sHHSVVDyTDPEKYV in Caveolin (in vivo and in vitro); Y19 LFMADDAysHHSVVD in Caveolin (in vivo and in vitro)
